3-(1H-indol-3-yl)propanoate cation radical (cpd31892) in ModelSEED biochemistry

formula C11H9NO2, charge -1, mass 187.198; SMILES O=C([O-])CCC1=C[N]c2ccccc21; InChIKey AZDKJLXWZXJHQV-UHFFFAOYSA-M

MetaCyc CPD-21500

Formed in:
- Hydrogen oxide + indole-3-propionate => H2O + 3-(1H-indol-3-yl)propanoate cation radical (rxn47907)
Consumed in:
- H+ + O2- + 3-(1H-indol-3-yl)propanoate cation radical => kynurate (rxn40694)